Organism: Mus musculus

Ligands in cell-cell communication lists:
1. Hspd1 (60 kDa heat shock protein, mitochondrial): listed by Ding 2016

Receptor: Dhfr
Protein name: Dihydrofolate reductase